# Metkephamid acetate (USAN)
KEGG drug D05007

## Properties
  Formula: C29H40N6O6S. C2H4O2
  Exact mass: 660.2941
  Mol weight: 660.7815

## Efficacy
  Analgesic

## Targets
  OPRD1

## Pathways of the targets
  Neuroactive ligand-receptor interaction (hsa04080)

## Class
  Neuropsychiatric agent
  DG01564  Opioid receptor agonist

## Classification
  Drug groups > Neuropsychiatric agent > DG01564  Opioid receptor agonist
  Target-based classification of drugs > G Protein-coupled receptors > Rhodopsin family > Opioid > OPRD1

## Cross-references
  CAS: 66960-35-8
  PubChem: 47206734
  LigandBox: D05007
